Maltononaose (Homo sapiens): relations recorded in Recon X
These relations were computed from reaction records, so a cited paper may support only one of the underlying steps.

Maltononaose reacts with D-fructose [PMID 890964, 8528071]; D-glucopyranose [PMID 890964, 8528071].